# Alox12, arachidonate 12-lipoxygenase (Rattus norvegicus)

Lipid-related gene in the LIPID MAPS Proteome Database (LMP013012). Gene ID 287454.

Synonyms: 12-LO; 12S-LOX;
Alternate names: arachidonate 12-lipoxygenase, 12S-type; platelet 12-LOX; 12S-lipoxygenase; lipoxin synthase 12-LO; platelet-type lipoxygenase 12;
Map Location: 10q24
Catalytic Activity: (7E,9E,11Z,14Z)-(5S,6S)-5,6-epoxyicosa- 7,9,11,14-tetraenoate + H(2)O = (5S,14R,15S)-trihydroxy- (6E,8Z,10E,12E)-eicosatetraenoate. {ECO:0000269 PubMed:23382512}.
Catalytic Activity: (7E,9E,11Z,14Z)-(5S,6S)-5,6-epoxyicosa- 7,9,11,14-tetraenoate + H(2)O = (5S,6R,15S)-trihydroxy- (7E,9E,11Z,13E)-eicosatetraenoate. {ECO:0000269 PubMed:23382512}.
Catalytic Activity: Arachidonate + O(2) = (5Z,8Z,10E,14Z)-(12S)- 12-hydroperoxyicosa-5,8,10,14-tetraenoate. {ECO:0000269 PubMed:23382512}.
Cofactor: Name=Fe cation; Xref=ChEBI:CHEBI:24875; Evidence={ECO:0000255 PROSITE-ProRule:PRU00726}; Note=Binds 1 Fe cation per subunit. {ECO:0000255 PROSITE- ProRule:PRU00726};
Enzyme Regulation: Activated by EGF. {ECO:0000250}.
Function: Non-heme iron-containing dioxygenase that catalyzes the stereo-specific peroxidation of free and esterified polyunsaturated fatty acids generating a spectrum of bioactive lipid mediators. Mainly converts arachidonic acid to (12S)- hydroperoxyeicosatetraenoic acid/(12S)-HPETE but can also metabolize linoleic acid. Has a dual activity since it also converts leukotriene A4/LTA4 into both the bioactive lipoxin A4/LXA4 and lipoxin B4/LXB4. Through the production of specific bioactive lipids like (12S)-HPETE it regulates different biological processes including platelet activation. It also probably positively regulates angiogenesis through regulation of the expression of the vascular endothelial growth factor. Plays a role in apoptotic process, promoting the survival of vascular smooth muscle cells for instance. May also play a role in the control of cell migration and proliferation. {ECO:0000269 PubMed:15105833, ECO:0000269 PubMed:23382512}.
Pathway: Lipid metabolism; hydroperoxy eicosatetraenoic acid biosynthesis. {ECO:0000269 PubMed:23382512}.
Similarity: Belongs to the lipoxygenase family. {ECO:0000305}.
Similarity: Contains 1 lipoxygenase domain. {ECO:0000255 PROSITE- ProRule:PRU00726}.
Similarity: Contains 1 PLAT domain. {ECO:0000255 PROSITE- ProRule:PRU00152}.
Subcellular Location: Cytoplasm, cytosol. Membrane {ECO:0000250}. Note=Membrane association is stimulated by EGF. {ECO:0000250}.
KEGG pathways: Arachidonic acid metabolism; Inflammatory mediator regulation of TRP channels; Metabolic pathways; Serotonergic synapse
Reactome pathways: Arachidonic acid metabolism; Metabolism; Metabolism of lipids and lipoproteins; Synthesis of 12-eicosatetraenoic acid derivatives; Synthesis of Hepoxilins (HX) and Trioxilins (TrX); Synthesis of Lipoxins (LX)
GO function: arachidonate 12-lipoxygenase activity (IMP); hydrolase activity (IEA); iron ion binding (IEA); linoleate 13S-lipoxygenase activity (IEA)
GO process: aging (IEP); arachidonic acid metabolic process (IDA); cellular component movement (IEA); cellular response to lipid (IEP); establishment of skin barrier (ISS); fatty acid oxidation (IEA); hepoxilin biosynthetic process (IDA); leukotriene A4 metabolic process (ISS); linoleic acid metabolic process (ISS); lipoxin A4 biosynthetic process (ISS); lipoxin B4 biosynthetic process (ISS); lipoxygenase pathway (IDA); negative regulation of apoptotic process (IMP); negative regulation of muscle cell apoptotic process (ISS); negative regulation of platelet aggregation (ISS); positive regulation of angiogenesis (ISS); positive regulation of apoptotic process (IMP); positive regulation of cell adhesion (IEA); positive regulation of cell death (IMP); positive regulation of cell growth (ISS); positive regulation of cell migration (ISS); positive regulation of cell proliferation (IMP); positive regulation of cysteine-type endopeptidase activity involved in apoptotic process (IMP); positive regulation of endothelial cell differentiation (IMP); positive regulation of endothelial cell migration (IMP); positive regulation of gene expression (IMP); positive regulation of mitochondrial depolarization (IMP); positive regulation of smooth muscle cell proliferation (IMP); positive regulation of vasodilation (IMP)
GO component: cytoplasm (ISS); cytosol (IDA); extracellular vesicular exosome (IEA); membrane (ISS); sarcolemma (ISS)
Domains: Lipase/lipooxygenase, PLAT/LH2; Lipoxygenase; Lipoxygenase, C-terminal; Lipoxygenase, conserved site; Lipoxygenase, iron binding site; Lipoxygenase, mammalian; PLAT/LH2 domain